# SSH1
Type: protein
Organism: Homo sapiens
Identifier: Q8WYL5
Protein name: Protein phosphatase Slingshot homolog 1

Curated causal relations that act on it:
- IRS4 (Insulin receptor substrate 4) up-regulates the activity of SSH1 by binding.
  Evidence (PMID 25100728; Homo sapiens, HEK-293T cell): Insulin Receptor Substrate-4 Binds to Slingshot-1 Phosphatase and Promotes Cofilin Dephosphorylation. In addition, IRS4 co-localized with SSH1 in F-actin-rich membrane protrusions in insulin-stimulated cells, which suggests that the association of IRS4 with SSH1 contributes to localized activation of cofilin in membrane protrusions.
- PRKD1 (Serine/threonine-protein kinase D1) up-regulates the activity of SSH1 by phosphorylation at Ser99 (KLAVRLEsAWADRVR).
  Evidence (PMID 23841590): Protein kinase D-mediated phosphorylation at Ser99 regulates localization of p21-activated kinase n the present study, we add another level of complexity to PAK4 regulation by showing that phosphorylation at Ser99 is required for its targeting to the leading edge. This phosphorylation is mediated by PKD1 (protein kinase D1). Phosphorylation of PAK4 at Ser99 also mediates binding to 14-3-3 protein, and is required for the formation of a PAK4-LIMK-PKD1 complex that regulates cofilin activity and directed cell migration 
- PRKD1 (Serine/threonine-protein kinase D1) down-regulates SSH1 by phosphorylation at Ser937 (SNLTRSSsSDSIHSV), Ser978 (SPLKRSHsLAKLGSL).
  Evidence (PMID 21525957; Homo sapiens): Phosphorylation of ser 402 impedes phosphatase activity of slingshot 1.
  Evidence (PMID 19567672; Homo sapiens, breast cancer cell): Pkd-mediated phosphorylation of serines 937 and 978 regulates ssh1l subcellular localization by binding of 14-3-3 proteins 14-3-3 proteins associate with ssh1l when phosphorylated at serines 937 and 978, thereby sequestering ssh1l in the cytoplasm and preventing translocation of the phosphatase to f-actin_rich membrane protrusions
- PRKD1 (Serine/threonine-protein kinase D1) down-regulates the activity of SSH1 by phosphorylation at Ser978 (SPLKRSHsLAKLGSL).
  Evidence (PMID 21832093): Active PKD Isoforms Phosphorylate and Inactivate SSH1L Here, we show that active PKD3 also mediates SSH1L phosphorylation at Ser-978 and binding to 14-3-3, further confirming the involvement of all three PKD isoforms in negatively regulating this phosphatase
- PRKD2 (Serine/threonine-protein kinase D2) down-regulates SSH1 by phosphorylation at Ser937 (SNLTRSSsSDSIHSV).
  Evidence (PMID 21525957; Homo sapiens): Phosphorylation of ser 402 impedes phosphatase activity of slingshot 1.
- PRKD2 (Serine/threonine-protein kinase D2) down-regulates the activity of SSH1 by phosphorylation at Ser978 (SPLKRSHsLAKLGSL).
  Evidence (PMID 21832093): Active PKD Isoforms Phosphorylate and Inactivate SSH1L Here, we show that active PKD3 also mediates SSH1L phosphorylation at Ser-978 and binding to 14-3-3, further confirming the involvement of all three PKD isoforms in negatively regulating this phosphatase
- PRKD3 (Serine/threonine-protein kinase D3) down-regulates the activity of SSH1 by phosphorylation at Ser978 (SPLKRSHsLAKLGSL).
  Evidence (PMID 21832093): Active PKD Isoforms Phosphorylate and Inactivate SSH1L Here, we show that active PKD3 also mediates SSH1L phosphorylation at Ser-978 and binding to 14-3-3, further confirming the involvement of all three PKD isoforms in negatively regulating this phosphatase